L-arginine biosynthesis in Chlorobium phaeobacteroides (strain DSM 266 / SMG 266 / 2430)

Class: Amino-acid biosynthesis

Regulator: Arginine repressor, gene argR (Cpha266_1324), UniProt A1BG28
  Location: Cytoplasm
  Function: Regulates arginine biosynthesis genes.

Sub-pathway: L-arginine from L-ornithine and carbamoyl phosphate
Step 2 of 3: Argininosuccinate synthase, gene argG (Cpha266_1325), UniProt A1BG29, EC 6.3.4.5
  L-citrulline + L-aspartate + ATP = 2-(N(omega)-L-arginino)succinate + AMP + diphosphate + H(+) [RHEA:10932]
  Location: Cytoplasm
  Evidence for the pathway: by sequence model
Step 3 of 3: Argininosuccinate lyase, gene argH (Cpha266_1327), UniProt A1BG31, EC 4.3.2.1
  2-(N(omega)-L-arginino)succinate = fumarate + L-arginine [RHEA:24020]
  Location: Cytoplasm
  Evidence for the pathway: by sequence model

Sub-pathway: N(2)-acetyl-L-ornithine from L-glutamate
Step 2 of 4: Acetylglutamate kinase, gene argB (Cpha266_1322), UniProt A1BG26, EC 2.7.2.8
  N-acetyl-L-glutamate + ATP = N-acetyl-L-glutamyl 5-phosphate + ADP [RHEA:14629]
  Location: Cytoplasm
  Function: Catalyzes the ATP-dependent phosphorylation of N-acetyl-L-glutamate.
  Evidence for the pathway: by sequence model
